Regulon: EutR regulon
Organism: Roseobacter sp. MED193
Source: RegPrecise 3
Regulator type: Transcription factor
Size: 8 genes in 2 operons
Method: comparative genomics reconstruction; positions are relative to the first gene's start codon
Biological process: Ethanolamine utilization
Effector: Ethanolamine
Regulator family: RpiR
Regulator locus tag: MED193_10021
Regulog: EutR - Rhodobacterales

Regulated operons:
Operon eutA-eutQ-eutM-eutP-eutB-eutX-eutY
  Sites: TCTGAAATTATATTGACAGA at -64 (score 5.1); CGTGAAAAGATTTTTCCAAA at -34 (score 5.1)
  eutA (MED193_10026): COG3931: Predicted N-formylglutamate amidohydrolase
  eutQ (MED193_10031): TRAP-type ethanolamine transport system, small permease component
  eutM (MED193_10036): TRAP-type ethanolamine transport system, large permease component
  eutP (MED193_10041): TRAP-type ethanolamine transport system, periplasmic component
  eutB (MED193_10046): glutamine synthetase family protein
  eutX (MED193_10051): Aldehyde dehydrogenase (EC 1.2.1.3)
  eutY (MED193_10056): Alcohol dehydrogenase (EC 1.1.1.1)
Operon eutR
  Sites: TTTGGAAAAATCTTTTCACG at -143 (score 5.1); TCTGTCAATATAATTTCAGA at -113 (score 5.1)
  eutR (MED193_10021): Transcriptional regulator of ethanolamine utilization, RpiR family
